Skin fibroblasts
Organism: Homo sapiens
Source: UniProt tissue, tissue

Members (25):
1. ABCA13, ADPRS, AIFM1, ARHGAP5, CARMIL2, CFAP53, CPQ, CUL7, CYP19A1, DBN1, FBLN5, FILIP1, FNDC1, HIBADH, IBA57, MAPK6, NHLRC2, SLC7A14, STT3A, STT3B, THAP11, VAT1L, XG, XPA, ZNF469